Swimming behavior enabled by dot1l Drer
Organism: Danio rerio
Type: Gene Ontology causal activity model

Activities:
1. activity of dot1l [mutant phenotype: PMID 40494548]
   is causally upstream of or within swimming behavior [mutant phenotype: PMID 40494548]

Gene products: dot1l